Compound: (-)-5-Oxo-1,2-campholide
KEGG compound C21930
Also called: (1S,5S)-1,8,8-Trimethyl-2-oxabicyclo[3.2.1]octane-3,6-dione

Reactions
* (-)-Bornane-2,5-dione + Reduced FMN + Oxygen <=> (-)-5-Oxo-1,2-campholide + FMN + H2O (R12149, EC 1.14.14.155)
* (-)-5-Oxo-1,2-campholide <=> [(1R)-2,2,3-Trimethyl-5-oxocyclopent-3-enyl]acetate (R13091)

Pathways
* Pinene, camphor and geraniol degradation (map00907)
* Microbial metabolism in diverse environments (map01120)
